A KEGG ortholog group

Pathways
* Cytokine-cytokine receptor interaction (map04060)

Diseases
* Hereditary hemorrhagic telangiectasia (H00533)
* Pulmonary arterial hypertension (H01621)

Functional classification
* KEGG Orthology (KO) > Brite Hierarchies > Protein families: metabolism > Protein kinases
* Enzymes > 2. Transferases > 2.7  Transferring phosphorus-containing groups > 2.7.11  Protein-serine/threonine kinases > 2.7.11.30  receptor protein serine/threonine kinase
* Protein kinases > Receptor serine/threonine kinases (RSTK): TKL group > TGFBR1 family [OT]

The ortholog described above: activin receptor-like kinase 1
KEGG ortholog K13594
Symbol: ACVRL1, ALK1
EC: 2.7.11.30

Genes in model organisms
* Homo sapiens (human): ACVRL1
* Mus musculus (house mouse): Acvrl1
* Rattus norvegicus (rat): Acvrl1

Cross-references
* GO: 0016361

References
* Attisano L et al. Identification of human activin and TGF beta type I receptors that form heteromeric kinase complexes with type II receptors. Cell 75:671-80 (1993) PMID:8242742
